Organism: Homo sapiens
Location: Membrane; Single-pass type I membrane protein
General function: Involved in binding
Specific function: Ligand-specific transporter trafficking between intracellular organelles (TGN) and the plasma membrane. Plays a role in autocrine regulation of cell growth mediated by growth regulators containing cell surface retention sequence binding (CRS). May act as an hyaluronan (HA) transporter, either mediating its uptake for catabolism within lymphatic endothelial cells themselves, or its transport into the lumen of afferent lymphatic vessels for subsequent re-uptake and degradation in lymph nodes
Domains: Xlink (PF00193)

## Associated metabolites
Hyaluronic acid

## Gene Ontology
Function: binding; pattern binding; polysaccharide binding; glycosaminoglycan binding; hyaluronic acid binding
Process: cellular process; cell adhesion

## References
PMID 19159218, PMID 15489334, PMID 19369195, PMID 12975309, PMID 16335952, PMID 17693683, PMID 10037799

Protein: Lymphatic vessel endothelial hyaluronic acid receptor 1 (gene LYVE1, UniProt Q9Y5Y7, HMDBP10897, locus 11p15); also called CRSBP-1, Cell surface retention sequence-binding protein 1, Extracellular link domain-containing protein 1, Hyaluronic acid receptor, LYVE-1